Enzymatic pathway of archaeal lipid biosynthesis
Biosynthesis of archaeal membrane ether lipids. Samta Jain, et al. Front Microbiol. 2014;5:641. PMC4244643, F2

Enzymatic pathway of archaeal lipid biosynthesis. The soluble enzymes of the pathway are colored in blue and the membrane proteins in green. The biosynthetic steps leading to the formation of tetraether lipids is unknown. Archaetidylserine (AS) and saturated AS (sAS) are depicted as an example of polar head group modification. Isopentenyl pyrophosphate (IPP) and dimethylallyl pyrophosphate (DMAPP) are isomers. GGPP, geranylgeranyl diphosphate; G1P, sn-glycerol-1-phosphate; GGGP, 3-O-geranylgeranyl-sn-glyceryl-1-phosphate; DGGGP, 2,3-bis-O- geranylgeranyl-sn-glyceryl-1-phosphate.
